Complex: MAN1-SMAD2 complex
Species: Homo sapiens
Database: CORUM
Description: MAN1 competes with transcription factors for binding to Smad2.
Synonyms: LEMD3-SMAD2 complex
Functions: transforming growth factor beta receptor signaling pathway
Cell line: HEK293T cells
Purification: coimmunoprecipitation; x-ray crystallography
Reference: PMID 23779087

Subunits (2):
- LEMD3 (LEM domain containing 3): Inner nuclear membrane protein Man1
- SMAD2 (SMAD family member 2): Mothers against decapentaplegic homolog 2
